Organism: Homo sapiens

Regulation collected from pathway and interaction resources:
1. ADRM1+PSMA1+PSMA2+PSMA3+PSMA4+PSMA5+PSMA6+PSMA7+PSMB1+PSMB2+PSMB3+PSMB4+PSMB5+PSMB6+PSMB7+PSMC1+PSMC2+PSMC3+PSMC4+PSMC5+PSMC6+PSMD1+PSMD11+PSMD12+PSMD13+PSMD14+PSMD2+PSMD3+PSMD4+PSMD6+PSMD7+PSMD8+SEM1 complex inhibits [this complex] [SIGNOR; PMID 15571818]

Target: N+UBB
Identifier: complex of P0CG47_P59595